# NEUROD4
Type: protein
Organism: Homo sapiens
Identifier: Q9HD90
Protein name: Neurogenic differentiation factor 4

Curated causal relations that act on it:
- NFIA (Nuclear factor 1 A-type) up-regulates the quantity of NEUROD4 by transcriptional regulation.
  Evidence (PMID 31838646; Mus musculus): For example, within the NFI targetome, we identified 6 collagen genes, 13 genes encoding potassium channel or glutamate receptor subunits and a range of factors related to axon guidance (e.g. Slit1, Robo1, Epha4, Epha5, Epha8)
- NFIB (Nuclear factor 1 B-type) up-regulates the quantity of NEUROD4 by transcriptional regulation.
  Evidence (PMID 31838646; Mus musculus): For example, within the NFI targetome, we identified 6 collagen genes, 13 genes encoding potassium channel or glutamate receptor subunits and a range of factors related to axon guidance (e.g. Slit1, Robo1, Epha4, Epha5, Epha8)
- NFIX (Nuclear factor 1 X-type) up-regulates the quantity of NEUROD4 by transcriptional regulation.
  Evidence (PMID 31838646; Mus musculus): For example, within the NFI targetome, we identified 6 collagen genes, 13 genes encoding potassium channel or glutamate receptor subunits and a range of factors related to axon guidance (e.g. Slit1, Robo1, Epha4, Epha5, Epha8)
- CHD8 (ATP-dependent chromatin remodeler CHD8) down-regulates the quantity of NEUROD4 by transcriptional regulation.
  Evidence (PMID 32839322; Mus musculus): Many of the most significantly up-regulated genes in Chd8+/− and Chd8−/− NPCs are involved in later stages of neuronal development, including Ascl1 [a central driver of neural reprogramming (29)], Dcx, Map2, Nefm, Neurod4, and Neurog1 (Fig. 2 E and F). Additionally, we found that Sox3 is derepressed in both Chd8+/− and Chd8−/− NPCs, and several other Sox TF members (Sox2, Sox7, and Sox11) became derepressed in the Chd8−/− cells
- NEUROG3 (Neurogenin-3) represses the expression of NEUROD4 by transcriptional regulation (indirect).
  Evidence (PMID 19028584; Homo sapiens): Ngn3 overexpression altered the expression of a number of regulatory genes, including ash1, ath3, ath5, chx10, neuroD, ngn1, ngn2, and NSCL1. Early gene ngn1 was induced, but ash1, ngn2, ath3, and chx10, whose expressions persist through later phases of neurogenesis, were down-regulated.